Regulon: FLP regulon
Species: Arabidopsis thaliana
Database: ATRM (Arabidopsis Transcriptional Regulatory Map)
Regulator gene: AT1G14350, Duplicated homeodomain-like superfamily protein

Activated targets (1):
- CYCD3;1 (AT4G34160), CYCLIN D3;1: PMID 12509523

Repressed targets (1):
- CDKB1;1 (AT3G54180), cyclin-dependent kinase B1;1: PMID 20675570
